Insulin receptor signalling cascade

Organism: Homo sapiens
Source: Reactome R-HSA-74751

Autophosphorylation of the insulin receptor triggers a series of signalling events, mediated by SHC or IRS, and resulting in activation of the Ras/RAF and MAP kinase cascades. A second effect of the autophosphorylation of the insulin receptor is its internalisation into an endosome, which downregulates its signalling activity.
PMID: 9677303, 11282018

Part of: Signaling by Insulin receptor
Child pathways:
- IRS activation
- IRS-mediated signalling
- Signal attenuation

Steps in order:

1. Binding of SHC1 to insulin receptor
Equation: Insulin:p-6Y-Insulin receptor [plasma membrane] + SHC1(1-583) [cytosol] -> Insulin:p-6Y-Insulin receptor:SHC1 [plasma membrane]
Inhibitors (-): GRB10:INSR [plasma membrane] (active unit: GRB10)
SHC1 interacts via its SH2 domain with the carboxyterminal phosphorylated tyrosines of the insulin receptor. As a result, SHC1 is tyrosine phosphorylated by the insulin receptor, later falling away from the receptor (Liang et al.1999, Sasaoka et al.1996).
Where:
  Insulin:p-6Y-Insulin receptor = complex of Insulin, p-6Y-insulin receptor
  Insulin = complex of 2xHC-INS(25-54), 4xHC-INS(90-110)
  2xHC-INS(25-54): with L-cystine (cross-link) at 31, L-cystine (cross-link) at 43
  4xHC-INS(90-110): with L-cystine (cross-link) at 95, L-cystine (cross-link) at 109, L-cystine (cross-link) at 96
  p-6Y-insulin receptor = complex of 2 INSR(28-758), 2 p-6Y-INSR(763-1382)
  p-6Y-INSR(763-1382): with O4'-phospho-L-tyrosine at 999, O4'-phospho-L-tyrosine at 1185, O4'-phospho-L-tyrosine at 1189, O4'-phospho-L-tyrosine at 1190, O4'-phospho-L-tyrosine at 1355, O4'-phospho-L-tyrosine at 1361
  Insulin:p-6Y-Insulin receptor:SHC1 = complex of Insulin:p-6Y-Insulin receptor, SHC1(1-583)
  GRB10:INSR = complex of Insulin:p-6Y-Insulin receptor, GRB10
PMID: 8702728, 10218944
Follows, from another pathway: Autophosphorylation of insulin receptor (in Signaling by Insulin receptor)
Leads to: step 2

2. Phosphorylation of SHC1
Equation: Insulin:p-6Y-Insulin receptor:SHC1 [plasma membrane] + ATP [cytosol] -> Insulin:p-6Y-Insulin receptor:p-Y427-SHC1 [plasma membrane] + ADP [cytosol]
Enzyme or catalyst: Insulin:p-6Y-Insulin receptor:SHC1 [plasma membrane], transmembrane receptor protein tyrosine kinase activity (EC 2.7.10.1)
SHC1 is tyrosine phosphorylated at Tyr-427 by the insulin receptor, later falling away from the receptor. Phosphorylation of SHC1 allows the SH2 domain of GRB2 to bind it (Sasaoka et al. 2000).
Where:
  Insulin:p-6Y-Insulin receptor:p-Y427-SHC1 = complex of Insulin:p-6Y-Insulin receptor, p-Y427-SHC1
  p-Y427-SHC1: with O4'-phospho-L-tyrosine at 427
PMID: 8702728, 11075717
Leads to: step 3

3. Dissociation of p-Y427-SHC1 from insulin receptor
Equation: Insulin:p-6Y-Insulin receptor:p-Y427-SHC1 [plasma membrane] -> Insulin:p-6Y-Insulin receptor [plasma membrane] + p-Y427-SHC1 [cytosol]
Release of tyrosine-phosphorylated SHC from the insulin receptor triggers a cascade of signalling events via SOS, RAF and the MAP kinases (Sasaoka et al. 1996, Kleiman et al.2011).
This is a black box event since this dissociation is inferred from other reaction which show association and dissociation for this protein under EGF stimulation (Kleiman et al. 2011).
PMID: 8702728, 21884975
Leads to: step 5
Leads on, in another pathway, to: De-phosphorylation of p-Y427-SHC1 (in Signal attenuation)

4. GRB2-1 binds SOS1
Equation: GRB2-1 + SOS1 -> GRB2-1:SOS1
Location: cytosol
In the cytoplasm of unstimulated cells, SOS1 is found in a complex with GRB2. The interaction occurs between the carboxy terminal domain of SOS1 and the Src homology 3 (SH3) domains of GRB2.
Where:
  GRB2-1:SOS1 = complex of GRB2-1, SOS1
PMID: 8479541
Leads to: step 5
Leads on, in another pathway, to: GRB2-1:SOS1 binds p-3Y-SHC1 (in SHC-related events triggered by IGF1R); Phosphorylated SHC recruits GRB2:SOS1 (in Interleukin receptor SHC signaling); GRB2-1:SOS1 binds p-Y-SHC (in Signalling to RAS); GRB2:SOS1 complex binds to EGF:EGFR complex (in GRB2 events in EGFR signaling); GRB2-1:SOS1 binds p-IRS1,p-IRS2 (in SOS-mediated signalling); GRB2:SOS1 binds to phosphorylated SHC1 in complex with EGFR (in SHC1 events in EGFR signaling)

5. GRB2-1:SOS1 binds p-Y427-SHC1
Equation: GRB2-1:SOS1 + p-Y427-SHC1 -> GRB2-1:SOS1:p-Y427-SHC1
Location: cytosol
Tyrosine-phosphorylated SHC1 recruits the SH2 domain of the adaptor protein GRB2, which is complexed with SOS, an exchange factor for p21ras and RAC, through its SH3 domain. Besides SOS, the GRB2 SH3 domain can associate with other intracellular targets, including GAB1. Erk and Rsk mediated phosphorylation results in dissociation of the SOS-GRB2 complex. This may explain why Erk activation through Shc and SOS-GRB2 is transient. Inactive p21ras-GDP is found anchored to the plasma membrane by a farnesyl residue. As Shc is phosphorylated by the stimulated receptor near to the plasma membrane, the SOS-GRB2:Shc interaction brings the SOS enzyme into close proximity to p21ras.
Where:
  GRB2-1:SOS1:p-Y427-SHC1 = complex of GRB2-1:SOS1, p-Y427-SHC1
PMID: 8810325
Leads to: step 6
Leads on, in another pathway, to: MAPK3,(MAPK1) phosphorylates GRB2-1:SOS1:p-Y427-SHC1 (in Signal attenuation); RAS GEFs promote RAS nucleotide exchange (in RAF/MAP kinase cascade)

6. GRB2:SOS:p-Y427-SHC1 mediated nucleotide exchange of RAS
Equation: p21 RAS:GDP [plasma membrane] + GTP [cytosol] -> GDP [cytosol] + p21 RAS:GTP [plasma membrane]
Enzyme or catalyst: GRB2-1:SOS1:p-Y427-SHC1 [cytosol], guanyl-nucleotide exchange factor activity (active unit: SOS1)
SOS promotes the formation of GTP-bound RAS, thus activating this protein. RAS activation results in activation of the protein kinases RAF1, B-Raf, and MAP-ERK kinase kinase (MEKK), and the catalytic subunit of PI3K, as well as of a series of RALGEFs. The activation cycle of RAS GTPases is regulated by their interaction with specific guanine nucleotide exchange factors (GEFs) and GTPase-activating proteins (GAPs). GEFs promote activation by inducing the release of GDP, whereas GAPs inactivate RAS-like proteins by stimulating their intrinsic GTPase activity. NGF-induced RAS activation via SHC-GRB2-SOS is maximal at 2 min but it is no longer detected after 5 min. Therefore, the transient activation of RAS obtained through SHC-GRB2-SOS is insufficient for the prolonged activation of ERKs found in NGF-treated cells.
Where:
  p21 RAS:GDP = complex of GDP, mature p21 RAS
  mature p21 RAS = any of S-Farn-Me-PalmS KRAS4A, S-Farn-Me PalmS NRAS, S-Farn-Me-2xPalmS HRAS, S-Farn-Me KRAS4B
  S-Farn-Me-PalmS KRAS4A: with S-farnesyl-L-cysteine methyl ester at 186, S-palmitoyl-L-cysteine at 180
  S-Farn-Me PalmS NRAS: with S-farnesyl-L-cysteine methyl ester at 186, S-palmitoyl-L-cysteine at 181
  S-Farn-Me-2xPalmS HRAS: with S-farnesyl-L-cysteine methyl ester at 186, S-palmitoyl-L-cysteine at 181, S-palmitoyl-L-cysteine at 184
  S-Farn-Me KRAS4B: with S-farnesyl-L-cysteine methyl ester at 185
  p21 RAS:GTP = complex of GTP, mature p21 RAS
PMID: 9690470
Leads on, in another pathway, to: Ral-GDS binds to Ras-GTP (in p38MAPK events)

Participating genes (sub-pathways included) (54): AKT2, FGF1, FGF10, FGF16, FGF17, FGF18, FGF19, FGF2, FGF20, FGF22, FGF23, FGF3, FGF4, FGF5, FGF6, FGF7, FGF8, FGF9, FGFR1, FGFR2, FGFR3, FGFR4, FLT3, FLT3LG, FRS2, GAB1, GAB2, GRB10, GRB2, HRAS, INS, INSR, IRS1, IRS2, KL, KLB, KRAS, MAPK1, MAPK3, NRAS, PDE3B, PDPK1, PIK3C3, PIK3CA, PIK3CB, PIK3R1, PIK3R2, PIK3R4, PTPN11, SHC1, SOS1, THEM4, TLR9, TRIB3